Stab1 (MGI:MGI:2178742)
GO-CAM causal activity model. Organism: Mus musculus.

Other statements:
- Stab1 (located in cytoplasm) [sequence orthology: PMID 11829752]